Relations of Homo sapiens EPHA5-AS1 in Comparative Toxicogenomics Database, through Pathway Commons

EPHA5-AS1 is affected by cisplatin [PMID 27392435]; methotrexate [PMID 24449571]; propofol [PMID 35238236]; triclosan [PMID 30510588].